Reaction: Enzyme-ferrous Fe(II) heme-CO-Tryptophan complex + L-tryptophan = Enzyme-ferrous Fe(II) heme-CO-(Tryptophan)2 complex
Not balanced or not checked.
Compounds:
- Enzyme-ferrous Fe(II) heme-CO-Tryptophan complex (MNXM1137630; sabiorkM:32559)
- L-tryptophan (MNXM741553; chebi:57912), C11H12N2O2, charge 0, SMILES [NH3+][C@@H](CC1=CNC2=C1C=CC=C2)C(=O)[O-]
- Enzyme-ferrous Fe(II) heme-CO-(Tryptophan)2 complex (MNXM1137634; sabiorkM:32564)

The same reaction in each source database:
- SABIO-RK: L-Tryptophan + Enzyme-ferrous Fe(II) heme-CO-Tryptophan complex = Enzyme-ferrous Fe(II) heme-CO-(Tryptophan)2 complex

Names: indoleamine 2,3-dioxygenase
EC numbers: 1.13.11.52 (indoleamine 2,3-dioxygenase)
Source identifiers: SABIO-RK 15996
MetaNetX MNXR195348
